Organism: Fusarium fujikuroi IMI 58289
Core enzymes: NRPS

Genes, in cluster order
- BEA4 (FFUJ_09298; XP_023435954.1; 633 aa, -): transcription factor BEA4
- FFUJ_09297 (XP_023435955.1; 342 aa, +): hypothetical protein FFUJ_09297
- BEA1 (FFUJ_09296; XP_023435956.1; 3135 aa, -): nonribosomal peptide synthetase BEA1
- BEA2 (FFUJ_09295; XP_023435957.1; 452 aa, +): ketoisovalerate reductase BEA2
- BEA3 (FFUJ_09294; XP_023435958.1; 1301 aa, +): ABC transporter BEA3

References: PMID 27750383, doi:10.1111/1462-2920.13576

The cluster makes beauvericin (FunBGCs FBGC00384).